GatYZ tagatose-1,6-bisphosphate aldolase complex
Organism: Escherichia coli K-12
Complex Portal accession: CPX-6023
Also called: D-tagatose 1,6-bisphosphate D-glyceraldehyde-3-phosphate-lyase (glycerone-phosphate-forming) complex; D-tagatose-1,6-bisphosphate triosephosphate lyase complex; GatYZ complex

Catalyzes the reversible aldol condensation of dihydroxyacetone phosphate (CHEBI:16108) with glyceraldehyde 3-phosphate (CHEBI:17138) to produce tagatose 1,6-bisphosphate (CHEBI:16743) as a step in the catabolism of galactitol (CHEBI:16813).

Gene Ontology: tagatose-bisphosphate aldolase activity (GO:0009025); D-tagatose 6-phosphate catabolic process (GO:2001059); catalytic complex (GO:1902494)

Components:
zinc(2+) (CHEBI:29105)
gatY (D-tagatose-1,6-bisphosphate aldolase subunit GatY, UniProt P0C8J6)
gatZ (D-tagatose-1,6-bisphosphate aldolase subunit GatZ, UniProt P0C8J8)

EC: 4.1.2.40
Rhea reactions: RHEA:22948
Evidence: biological system reconstruction evidence based on inference from background scientific knowledge used in manual assertion (ECO:0005547)
References: PMID 11976750